Sphingolipid metabolism (SABIO-RK pathway)

1. Acyl-CoA + Sphingosine <-> Coenzyme A + N-Acylsphingosine
2. Acyl-CoA + Sphingosyl-phosphocholine <-> Coenzyme A + Sphingomyelin
3. Acyl-CoA + Sphinganine <-> Coenzyme A + Dihydroceramide
4. CDPcholine + N-Acylsphingosine <-> CMP + Sphingomyelin
5. CDPcholine + Sphingosine <-> CMP + Sphingosyl-phosphocholine
6. UDPgalactose + Sphingosine <-> UDP + Psychosine
7. UDPgalactose + Glucosylceramide <-> UDP + beta-D-Galactosyl-1,4-beta-D-glucosylceramide
8. UDPgalactose + Galactosylceramide <-> UDP + Digalactosylceramide
9. UDPgalactose + N-Acylsphingosine <-> UDP + Galactosylceramide
10. N-Acetylneuraminate + Galactosylceramide <-> H2O + N-Acetylneuraminyl-galactosylceramide
11. N-Acetylneuraminate + D-Galactosylceramide <-> H2O + N-Acetylneuraminyl-galactosylceramide
12. Phytosphingosine + C26-CoA <-> Coenzyme A + Phytoceramide
13. UDP-D-galactose + D-Galactosylceramide <-> UDP + Digalactosylceramide
14. UDP-D-galactose + N-Acylsphingosine <-> UDP + D-Galactosylceramide
15. UDP-D-galactose + Sphingosine <-> UDP + Psychosine
16. UDP-D-galactose + Glucosylceramide <-> UDP + beta-D-Galactosyl-1,4-beta-D-glucosylceramide
   glucosylceramide beta-1,4-galactosyltransferase (EC 2.4.1.274): Homo sapiens B4GALT6 (Q9UBX8)
   cofactors: Mg2+; Mn2+
17. 3'-Phosphoadenylyl sulfate + D-Galactosylceramide <-> Adenosine 3',5'-bisphosphate + Sulfatide
18. 3'-Phosphoadenylyl sulfate + Galactosylceramide <-> Adenosine 3',5'-bisphosphate + Sulfatide
19. 3'-Phosphoadenylyl sulfate + Digalactosylceramide <-> Adenosine 3',5'-bisphosphate + Digalactosylceramidesulfate
20. UDP-D-glucose + N-Acylsphingosine <-> UDP + Glucosylceramide
21. Ethanolamine phosphate + Hexadecenal <-> Sphingosine 1-phosphate
   sphinganine-1-phosphate aldolase (EC 4.1.2.27): Homo sapiens SGPL1 (O95470)
   inhibitors (-): (R)-1-Benzyl-4-(3-methyl-4-(5-(trifluoromethyl)pyridin-2-yl)-piperazin-1-yl)phthalazine; (R)-1-Benzyl-4-(3-methyl-4-(5-nitropyridin-2-yl)piperazin-1-yl)-phthalazine; (R)-1-Benzyl-4-(4-(5-cyanopyridin-2-yl)-3-methylpiperazin-1-yl)phthalazine-6-carbonitrile; (R)-4-Benzyl-1-(4-(5-cyanopyridin-2-yl)-3-methylpiperazin-1-yl)phthalazine-6-carbonitrile; (R)-6-(2-Methyl-4-(4-phenethylphthalazin-1-yl)piperazin-1-yl)nicotinonitrile; (R)-6-(4-(4-Benzyl-6-(trifluoromethyl)phthalazin-1-yl)-2-methylpiperazin-1-yl)nicotinonitrile; (R)-6-(4-(4-Benzyl-6-chlorophthalazin-1-yl)-2-methylpiperazin-1-yl)nicotinonitrile; (R)-6-(4-(4-Benzyl-7-(trifluoromethyl)phthalazin-1-yl)-2-methylpiperazin-1-yl)-nicotinonitrile; (R)-6-(4-(4-Benzyl-7-chlorophthalazin-1-yl)-2-methylpiperazin-1-yl)nicotinonitrile; (R)-6-(4-(4-Benzylphthalazin-1-yl)-2-ethylpiperazin-1-yl)nicotinonitrile; (R)-6-(4-(4-Benzylphthalazin-1-yl)-2-isopropylpiperazin-1-yl)-nicotinonitrile; (R)-6-(4-(4-Benzylphthalazin-1-yl)-2-methylpiperazin-1-yl)-nicotinic acid ethyl ester; 6-[(R)-4-(4-Benzylphthalazin-1-yl)-2-methylpiperazin-1-yl]nicotinonitrile; Fingolimod
   cofactors: Pyridoxal phosphate
22. CDPethanolamine + N-Acylsphingosine <-> CMP + Ceramide phosphoethanolamine
23. N-Acylsphingosine + CMP-2-aminoethylphosphonate <-> CMP + Ceramide 2-aminoethylphosphonate
24. UDPglucose + N-Acylsphingosine <-> UDP + Glucosylceramide
25. O2 + Reduced acceptor + Dihydroceramide <-> 2 H2O + Acceptor + N-Acylsphingosine
26. L-Serine + Palmitoyl-CoA <-> Coenzyme A + CO2 + 3-Dehydro-D-sphinganine
   serine C-palmitoyltransferase (EC 2.3.1.50): Homo sapiens SPTLC1 (O15269), SPTLC2 (O15270), SPTSSA (Q969W0)
   inhibitors (-): L-Alanine
27. ATP + N-Acylsphingosine <-> ADP + Ceramide 1-phosphate
   ceramide kinase (EC 2.7.1.138): Homo sapiens CERK (Q8TCT0); Mus musculus Agk (Q9ESW4)
   diacylglycerol kinase (EC 2.7.1.107): Escherichia coli dgkA (P0ABN1)
   activators (+): Cardiolipin
   cofactors: Ca2+; Mg2+
28. H2O + N-Acylsphingosine <-> Fatty acid + Sphingosine
   ceramidase (EC 3.5.1.23): Mus musculus Asah2 (Q9JHE3)
   inhibitors (-): N-Oleoylethanolamine; Sphinganine
29. H2O + Sphingomyelin <-> Choline phosphate + N-Acylsphingosine
   sphingomyelin phosphodiesterase (EC 3.1.4.12): Bacillus cereus sph (P09599), sph (P11889), cerB (P33377); Mycobacterium tuberculosis; Rattus norvegicus Smpd3 (O35049), Smpd1 (Q5XIA6), Smpd2 (Q9ET64)
30. H2O + Sphingomyelin <-> Ceramide 1-phosphate + Choline
31. H2O + Dihydroceramide <-> Fatty acid + Sphinganine
32. H+ + NADPH + O2 + Dihydroceramide <-> H2O + NADP+ + Phytoceramide
33. H2O + Galactosylceramide <-> D-Galactose + N-Acylsphingosine
34. H2O + Phytoceramide <-> Fatty acid + Phytosphingosine
35. H2O + D-Galactosylceramide <-> D-Galactose + N-Acylsphingosine
36. H2O + Sulfatide <-> Sulfate + Galactosylceramide
37. H2O + Sulfatide <-> Sulfate + D-Galactosylceramide
38. H2O + Glucosylceramide <-> D-Glucose + N-Acylsphingosine
39. H2O + Sphingosine 1-phosphate <-> Phosphate + Sphingosine
   lipid-phosphate phosphatase (EC 3.1.3.76): Homo sapiens EPHX2 (P34913)
   cofactors: Mg2+
40. H2O + Ceramide 1-phosphate <-> Phosphate + N-Acylsphingosine
   phosphatidate phosphatase (EC 3.1.3.4): Rattus norvegicus
   inhibitors (-): Sodium fluoride; Triton X-100
41. ATP + Sphingosine <-> ADP + Sphingosine 1-phosphate
   sphinganine kinase (EC 2.7.1.91): Homo sapiens SPHK1 (Q9NYA1); Mus musculus Sphk1 (Q8CI15), Sphk2 (Q9JIA7); Rattus norvegicus Sphk1 (Q91V26)
   activators (+): KCl
   inhibitors (-): D,L-threo-Dihydrosphingosine; KCl; N,N,N-Trimethylsphingosine; N,N-Dimethylsphingosine; NaCl
   cofactors: Mg2+
42. NADP+ + Sphinganine <-> H+ + NADPH + 3-Dehydro-D-sphinganine
43. ATP + Sphinganine <-> ADP + Sphinganine 1-phosphate
   sphinganine kinase (EC 2.7.1.91): Homo sapiens; Saccharomyces cerevisiae LCB5 (Q06147), LCB4 (Q12246)
   cofactors: Mg2+
44. H+ + NADPH + O2 + Sphinganine <-> H2O + NADP+ + Phytosphingosine
45. Sphinganine 1-phosphate <-> Ethanolamine phosphate + 16-Hexadecanal
46. H2O + Sphinganine 1-phosphate <-> Phosphate + Sphinganine
   phosphatidate phosphatase (EC 3.1.3.4): Rattus norvegicus
   inhibitors (-): Ceramide 1-phosphate; N-Acetylsphingosine 1-phosphate; Sodium fluoride; Sphingosyl-phosphocholine; Triton X-100; Zn2+